Guyton Model: Heart Rate and Stroke Volume (CellML model, repository biosimulations/biosimulations-physiome)

Publication: PMID 4334846

This CellML model has not been validated. The equations in this file may contain errors and the output from the model may not conform to the results from the MODSIM program. Due to the differences between procedural code (in this case C-code) and declarative languages (CellML), some aspects of the original model were not able to be encapsulated by the CellML model (such as the damping of variables). Work is underway to fix these omissions and validate the CellML model. We also anticipate that many of these problems will be fixed when the CellML 1.0 models are combined in a CellML 1.1 format.
Arthur Guyton (1919-2003) was an American physiologist who became famous for his 1950s experiments in which he studied the physiology of cardiac output and its relationship with the peripheral circulation. The results of these experiments challenged the conventional wisdom that it was the heart itself that controlled cardiac output. Instead Guyton demonstrated that it was the need of the body tissues for oxygen which was the real regulator of cardiac output. The "Guyton Curves" describe the relationship between right atrial pressures and cardiac output, and they form a foundation for understanding the physiology of circulation.
The Guyton model of fluid, electrolyte, and circulatory regulation is an extensive mathematical model of human circulatory physiology, capable of simulating a variety of experimental conditions, and contains a number of linked subsystems relating to circulation and its neuroendocrine control.
This is a CellML translation of the Guyton model of the regulation of the circulatory system. The complete model consists of separate modules each of which characterise a separate physiological subsystems. The Circulation Dynamics is the primary system, to which other modules/blocks are connected. The other modules characterise the dynamics of the kidney, electrolytes and cell water, thirst and drinking, hormone regulation, autonomic regulation, cardiovascular system etc, and these feedback on the central circulation model. The CellML code in these modules is based on the C code from the programme C-MODSIM created by Dr Jean-Pierre Montani.
This particular CellML model describes the heart rate (HR) and stroke volume output (SVO) which are controlled by autonomic stimulation (AUR), by a direct effect of right atrial pressure (PRA)on the sinus rhythm of the heart, and by an effect of any degree of deterioration of the heart (HMD) on heart rate control.
There are several publications referring to the Guyton model. One of these papers is cited below:
Circulation: Overall Regulation, A.C. Guyton, T.G. Coleman, and H.J. Granger, 1972, Annual Review of Physiology , 34, 13-44. PubMed ID: 4334846

Component heart_rate_and_stroke_volume
  values: QLO = 4.9943 L per minute, AUR = 1.3, PRA = 0.00852183 mmHg, HMD = 1
Component effect_of_autonomic_stimulation_on_HR
  AUHR = 72 * AUR
Component effect_of_PRA_on_HR
  PRHR = PR1LL^0.5 * 5
Component effect_of_heart_deterioration_on_HR
  HDHR = (HMD - 1) * 0.5 + 1
Component heart_rate
  HR = (AUHR + PRHR) * HDHR
Component stroke_volume_output
  SVO = QLO / HR
Component parameter_values
  values: PR1LL = 0 mmHg